RHEA:17985: 4-trimethylammoniobutyraldehyde dehydrogenase

Enzyme classification: EC 1.2.1.47, 4-trimethylammoniobutyraldehyde dehydrogenase
Equation: 4-(trimethylamino)butanal + NAD(+) + H2O = 4-(trimethylamino)butanoate + NADH + 2 H(+)
Left side:
- 4-(trimethylamino)butanal [4-trimethylammoniobutanal]: CHEBI:18020; formula C7H16NO, charge 1; SMILES C[N+](C)(C)CCCC=O
- NAD(+) [NAD(1−)]: CHEBI:57540; formula C21H26N7O14P2, charge -1; SMILES NC(=O)c1ccc[n+]([C@@H]2O[C@H](COP(=O)([O-])OP(=O)([O-])OC[C@H]3O[C@@H](n4cnc5c(N)ncnc54)[C@H](O)[C@@H]3O)[C@@H](O)[C@H]2O)c1
- H2O [water]: CHEBI:15377; formula H2O, charge 0; SMILES O
Right side:
- 4-(trimethylamino)butanoate [4-(trimethylammonio)butanoate]: CHEBI:16244; formula C7H15NO2, charge 0; SMILES C[N+](C)(C)CCCC(=O)[O-]
- NADH [NADH(2−)]: CHEBI:57945; formula C21H27N7O14P2, charge -2; SMILES NC(=O)C1=CN([C@@H]2O[C@H](COP(=O)([O-])OP(=O)([O-])OC[C@H]3O[C@@H](n4cnc5c(N)ncnc54)[C@H](O)[C@@H]3O)[C@@H](O)[C@H]2O)C=CC1
- 2 x H(+) [hydron]: CHEBI:15378; formula H, charge 1; SMILES [H+]
Reaction SMILES (left to right): [H]C(=O)CCC[N+](C)(C)C.NC(=O)C1=CC=C[N+]([C@@H]2O[C@H](COP(=O)([O-])OP(=O)([O-])OC[C@H]3O[C@@H](N4C=NC5=C4N=CN=C5N)[C@H](O)[C@@H]3O)[C@@H](O)[C@H]2O)=C1.[H]O[H]>>C[N+](C)(C)CCCC(=O)[O-].NC(=O)C1=CN([C@@H]2O[C@H](COP(=O)([O-])OP(=O)([O-])OC[C@H]3O[C@@H](N4C=NC5=C4N=CN=C5N)[C@H](O)[C@@H]3O)[C@@H](O)[C@H]2O)C=CC1.[H+].[H+]
Status: approved, chemically balanced.
Gene Ontology function: GO:0047105 4-trimethylammoniobutyraldehyde dehydrogenase (NAD+) activity
Cross-references: MetaCyc 1.2.1.47-RXN; Reactome R-HSA-71260.7; KEGG R03283
Specific form of: an aldehyde + NAD(+) + H2O = a carboxylate + NADH + 2 H(+) (RHEA:16185)

Enzymes curated in Swiss-Prot (18 proteins, 13 organisms):
- Arabidopsis thaliana (Mouse-ear cress): ALDH10A8, Aminoaldehyde dehydrogenase ALDH10A8, chloroplastic (Q9S795; physiological direction left-to-right; experimental; PMID:32845293); ALDH10A9, Aminoaldehyde dehydrogenase ALDH10A9, peroxisomal (Q9STS1; physiological direction left-to-right; experimental; PMID:32845293)
- Homo sapiens (Human): ALDH9A1, 4-trimethylaminobutyraldehyde dehydrogenase (P49189; experimental; PMID:10702312, PMID:30914451, PMID:8645224)
- Rattus norvegicus (Rat): Aldh9a1, 4-trimethylaminobutyraldehyde dehydrogenase (Q9JLJ3; experimental; PMID:10702312)
- Solanum lycopersicum (Tomato) (Lycopersicon esculentum): AMADH2, Aminoaldehyde dehydrogenase 2 (B6ECN9; physiological direction left-to-right; experimental; PMID:23408433); AMADH1, Aminoaldehyde dehydrogenase 1 (Q56R04; physiological direction left-to-right; experimental; PMID:23408433)
- Spinacia oleracea (Spinach): BADH, Aminoaldehyde dehydrogenase BADH (P17202; physiological direction left-to-right; experimental; PMID:22345508)
- Zea mays (Maize): AMADH1A, Aminoaldehyde dehydrogenase 1a (C0P9J6; physiological direction left-to-right; experimental; PMID:21740525, PMID:23408433); AMADH2, Aminoaldehyde dehydrogenase 2 (C6KEM4; physiological direction left-to-right; experimental; PMID:23408433); AMADH1B, Aminoaldehyde dehydrogenase 1b (G5DDC2; physiological direction left-to-right; experimental; PMID:23408433)
- Bos taurus (Bovine): ALDH9A1, 4-trimethylaminobutyraldehyde dehydrogenase (Q2KJH9; by similarity)
- Danio rerio (Zebrafish) (Brachydanio rerio): aldh9a1a, 4-trimethylaminobutyraldehyde dehydrogenase A (Q7ZVB2; by similarity); aldh9a1b, 4-trimethylaminobutyraldehyde dehydrogenase B (Q802W2; by similarity)
- Gadus morhua subsp. callarias (Baltic cod) (Gadus callarias): aldh9A1, 4-trimethylaminobutyraldehyde dehydrogenase (P56533; by similarity)
- Mus musculus (Mouse): Aldh9a1, 4-trimethylaminobutyraldehyde dehydrogenase (Q9JLJ2; by similarity)
- Oryzias latipes (Japanese rice fish) (Japanese killifish): aldh9A1, 4-trimethylaminobutyraldehyde dehydrogenase (Q19A30; by similarity)
- Pongo abelii (Sumatran orangutan) (Pongo pygmaeus abelii): ALDH9A1, 4-trimethylaminobutyraldehyde dehydrogenase (Q5R8A4; by similarity)
- Sus scrofa (Pig): ALDH9A1, 4-trimethylaminobutyraldehyde dehydrogenase (Q29228; by similarity)

Literature: PMID:10702312, PMID:6770910, PMID:30914451
